Pathway: protein lipoylation via exogenous pathway
Organism: Yersinia enterocolitica serotype O:8 / biotype 1B (strain NCTC 13174 / 8081)

Class: Protein modification

Sub-pathway: protein N(6)-(lipoyl)lysine from lipoate
Step 1 of 2: Lipoate-protein ligase A, gene lplA (YE2184), UniProt A1JPK8, EC 6.3.1.20
  L-lysyl-[lipoyl-carrier protein] + (R)-lipoate + ATP = N(6)-[(R)-lipoyl]-L-lysyl-[lipoyl-carrier protein] + AMP + diphosphate + H(+) [RHEA:49288]
  Location: Cytoplasm
  Function: Catalyzes both the ATP-dependent activation of exogenously supplied lipoate to lipoyl-AMP and the transfer of the activated lipoyl onto the lipoyl domains of lipoate-dependent enzymes.
  Evidence for the pathway: by sequence model
Step 2 of 2: Lipoate-protein ligase A, gene lplA (YE2184), UniProt A1JPK8, EC 6.3.1.20
  L-lysyl-[lipoyl-carrier protein] + (R)-lipoate + ATP = N(6)-[(R)-lipoyl]-L-lysyl-[lipoyl-carrier protein] + AMP + diphosphate + H(+) [RHEA:49288]
  Location: Cytoplasm
  Function: Catalyzes both the ATP-dependent activation of exogenously supplied lipoate to lipoyl-AMP and the transfer of the activated lipoyl onto the lipoyl domains of lipoate-dependent enzymes.
  Evidence for the pathway: by sequence model
